AK2 (adenylate kinase 2)
Signalling relations curated in SPIKE. Organism: Homo sapiens.

- Upstream: MYC activates (+) AK2 by transcription regulation. MYC putative target genes [Zeller 2006, PMID 17093053]
- Interacts with: CSH1 (Y2H) [PMID 17145710]; IKBKE (Y2H) [PMID 17145710, 17353931]; EPB41 (Y2H) [PMID 17145710, 17353931]; MCC (Y2H) [PMID 17145710]; PAK2 (Y2H) [PMID 17145710, 17353931]; TRAF6 (Y2H) [PMID 17145710, 17353931]; NME2 (Y2H) [PMID 17145710, 17353931]; ACTR6 (Y2H) [PMID 17145710, 17353931]; EIF1B (Y2H) [PMID 17145710]